Ibalizumab Action Pathway (SMP0126222)

Organism: Homo sapiens
Category: Metabolite Pathway / Drug Action

Summary
Ibalizumab, also known as Trogarzo, is a monoclonal antibody (mAb) that inhibits the viral-entry of HIV-1. It is mostly used to treat patients with HIV-1 infection in highly treatment-experienced adults with multidrug-resistant HIV-1 infection. This drug is a CD4 domain2-directed post-attachement HIV-1 inhibitor. Since CD4 cells are the main target for HIV-1, ibalizumab creates a barrier against HIV-1 entry, also, because it is specific to the domain 2, it does not cause immunosuppression. When bound, the drug block the gp120-CD4 complex from interacting with CCR5 or CXCR4, then the viral-entry can not happen. It is due to the fact that the viral-entry requires the sequential binding of the gp120 protein with the CD4 glycoprotein and a chemokine receptor on the cell surface. This drug is available as intravenous injections.

Proteins
C-C chemokine receptor type 5 (CCR5, P51681); T-cell surface glycoprotein CD4 (CD4, P01730)

Compounds and other labels in the diagram
Glycoprotein; Inhibition; Magnesium; Protein; Reverse Transcriptase

References
PMID 29126136, PMID 14722894, PMID 15180541, PMID 1888898, PMID 19015347, PMID 29230203, PMID 20463063, PMID 10725362, PMID 8663314, PMID 9343222, PMID 9359654